Ifna1
Organism: Mus musculus
Protein name: Interferon alpha-1

Receptors in cell-cell communication lists:
- Ifnar2 (Interferon alpha/beta receptor 2): listed by Cain 2020, ConnectomeDB2025, Ding 2016, NicheNet v1, OmniPath ligrecextra, Yuzwa 2016; inferred from the human pair; stimulation; PMID 10339405, 11888273, 17174979, 21854986, 21856167, 10984492, 10395669, 11278538, 17001036, 7623815, 11698684, 8969169, 20496919, 8181059, 21819146, 18027911, 23331499
- Ifnar1 (Interferon alpha/beta receptor 1): listed by Cain 2020, ConnectomeDB2025, NicheNet v1, OmniPath ligrecextra, Yuzwa 2016; inferred from the human pair; stimulation; PMID 17174979, 1834641, 21856167, 8181059, 7623815, 11698684, 7592797, 21854986, 7932753, 23331499, 9334213
- Cr2 (Complement receptor type 2): listed by ConnectomeDB2025; inferred from the human pair; PMID 16785534
- Defa2 (Alpha-defensin 2): listed by Yuzwa 2016
- Ifnar1+Ifnar2: listed by CellChatDB v2; IFN-I signalling; secreted signaling; KEGG: mmu04060
- Ptpn6 (Tyrosine-protein phosphatase non-receptor type 6): listed by NicheNet v1; predicted